ModelSEED biochemistry: EC 2.7.11

66 reactions.

rxn28672 | RXN0-5211.c | ATP + EG10443-MONOMER <=> ADP + HIPA-P | EC 2.7.11.-; not balanced as written (CPDFORMERROR)
rxn05781 | ATP:protein phosphotransferase | ATP + Protein <=> ADP + Phosphoprotein | EC 2.7.11.1, 2.7.11.10, 2.7.11.11, 2.7.11.12, 2.7.11.13, 2.7.11.17, 2.7.11.21, 2.7.11.22, 2.7.11.24, 2.7.11.25, 2.7.11.30, 2.7.11.8, 2.7.11.9, 2.7.12.1, 2.7.12.2; KEGG R00162; also called ATP:protein phosphotransferase (Ca2+/calmodulin-dependent); not balanced as written (CPDFORMERROR)
rxn06428 | ATP:protamine O-phosphotransferase | ATP + Protamine <=> ADP + O-Phosphoprotamine | EC 2.7.11.1; KEGG R03632; not balanced as written (CPDFORMERROR)
rxn17682 | cyclin-dependent kinase 6 | ATP + General-Protein-Substrates <=> ADP + General-Phos-Protein-Substrates | EC 2.7.11.1, 2.7.11.13, 2.7.11.22, 2.7.12.2; MetaCyc 2.7.11.11-RXN, 2.7.11.12-RXN, 2.7.11.13-RXN, 2.7.11.17-RXN, 2.7.11.21-RXN, 2.7.11.22-RXN; also called ATP:cyclin phosphotransferase; Bur1; Bur1 Cdk; CDK; not balanced as written (MI:C:-4/H:-4/N:-2/O:-2/R:-3|CI:-1)
rxn27526 | 2.7.12.2-RXN.m | ATP + General-Protein-Substrates <=> ADP + General-Phos-Protein-Substrates | EC 2.7.11.1, 2.7.11.13, 2.7.11.22, 2.7.12.2; MetaCyc 2.7.11.11-RXN, 2.7.11.12-RXN, 2.7.11.13-RXN, 2.7.11.17-RXN, 2.7.11.21-RXN, 2.7.11.22-RXN; also called ATP:cyclin phosphotransferase; Bur1; Bur1 Cdk; CDK; not balanced as written (MI:C:-4/H:-4/N:-2/O:-2/R:-3|CI:-1); obsolete duplicate of rxn17682, rxn28094, rxn28095, rxn37942, rxn38271
rxn28094 | PROTEIN-KINASE-RXN.d | ATP + General-Protein-Substrates <=> ADP + General-Phos-Protein-Substrates | EC 2.7.11.1, 2.7.11.13, 2.7.11.22, 2.7.12.2; MetaCyc 2.7.11.11-RXN, 2.7.11.12-RXN, 2.7.11.13-RXN, 2.7.11.17-RXN, 2.7.11.21-RXN, 2.7.11.22-RXN; also called ATP:cyclin phosphotransferase; Bur1; Bur1 Cdk; CDK; not balanced as written (MI:C:-4/H:-4/N:-2/O:-2/R:-3|CI:-1); obsolete duplicate of rxn17682, rxn27526, rxn28095, rxn37942, rxn38271
rxn28095 | PROTEIN-KINASE-RXN.n | ATP + General-Protein-Substrates <=> ADP + General-Phos-Protein-Substrates | EC 2.7.11.1, 2.7.11.13, 2.7.11.22, 2.7.12.2; MetaCyc 2.7.11.11-RXN, 2.7.11.12-RXN, 2.7.11.13-RXN, 2.7.11.17-RXN, 2.7.11.21-RXN, 2.7.11.22-RXN; also called ATP:cyclin phosphotransferase; Bur1; Bur1 Cdk; CDK; not balanced as written (MI:C:-4/H:-4/N:-2/O:-2/R:-3|CI:-1); obsolete duplicate of rxn17682, rxn27526, rxn28094, rxn37942, rxn38271
rxn37942 | 2.7.11.13-RXN.e | ATP + General-Protein-Substrates <=> ADP + General-Phos-Protein-Substrates | EC 2.7.11.1, 2.7.11.13, 2.7.11.22, 2.7.12.2; MetaCyc 2.7.11.11-RXN, 2.7.11.12-RXN, 2.7.11.13-RXN, 2.7.11.17-RXN, 2.7.11.21-RXN, 2.7.11.22-RXN; also called ATP:cyclin phosphotransferase; Bur1; Bur1 Cdk; CDK; not balanced as written (MI:C:-4/H:-4/N:-2/O:-2/R:-3|CI:-1); obsolete duplicate of rxn17682, rxn27526, rxn28094, rxn28095, rxn38271
rxn38271 | PROTEIN-KINASE-RXN.w | ATP + General-Protein-Substrates <=> ADP + General-Phos-Protein-Substrates | EC 2.7.11.1, 2.7.11.13, 2.7.11.22, 2.7.12.2; MetaCyc 2.7.11.11-RXN, 2.7.11.12-RXN, 2.7.11.13-RXN, 2.7.11.17-RXN, 2.7.11.21-RXN, 2.7.11.22-RXN; also called ATP:cyclin phosphotransferase; Bur1; Bur1 Cdk; CDK; not balanced as written (MI:C:-4/H:-4/N:-2/O:-2/R:-3|CI:-1); obsolete duplicate of rxn17682, rxn27526, rxn28094, rxn28095, rxn37942
rxn48174 | unnamed reaction | ATP + Protein-L-serine-or-L-threonine <=> ADP + H+ + Protein-Ser-or-Thr-phosphate | EC 2.7.11.1, 2.7.11.12, 2.7.11.13, 2.7.11.17, 2.7.11.21, 2.7.11.22; MetaCyc PROTEIN-KINASE-RXN
rxn06383 | ATP:[pyruvate dehydrogenase (lipoamide)] phosphotransferase | ATP + [Pyruvate dehydrogenase (acetyl-transferring)] <=> ADP + H+ + [Pyruvate dehydrogenase (acetyl-transferring)] phosphate | EC 2.7.11.2; KEGG R03449
rxn17687 | PDK4 | ATP + Pyruvate-dehydrogenases <=> ADP + Phosphorylated-pyruvate-dehydrogenases | EC 2.7.11.2; MetaCyc 2.7.11.2-RXN; also called ATP:[pyruvate dehydrogenase (acetyl-transferring)] phosphotransferase; PDH kinase; PDHK; PDK; not balanced as written (CPDFORMERROR)
rxn27527 | [Pyruvate dehydrogenase (acetyl-transferring)] kinase | ATP + Pyruvate-dehydrogenases <=> ADP + Phosphorylated-pyruvate-dehydrogenases | EC 2.7.11.2; MetaCyc 2.7.11.2-RXN; also called ATP:[pyruvate dehydrogenase (acetyl-transferring)] phosphotransferase; PDH kinase; PDHK; PDK; not balanced as written (CPDFORMERROR); obsolete duplicate of rxn17687
rxn40899 | unnamed reaction | ATP + Myosin light chain <=> ADP + H+ + [Pyruvate kinase] phosphate | EC 2.7.11.2, 2.7.11.27; MetaCyc 2.7.11.2-RXN, 2.7.11.27-RXN; not balanced as written (MI:C:3/H:6/N:1/O:1/R:1|CI:3)
rxn06739 | ATP:dephopho-[[hydroxymethylglutaryl-CoA reductase (NADPH)] kinase] phopshotransferase | ATP + Dephospho-[[hydroxymethylglutaryl-CoA reductase (NADPH)]kinase] <=> ADP + [[Hydroxymethylglutaryl-CoA reductase (NADPH)]kinase] | EC 2.7.11.3; KEGG R04589; also called ATP:dephopho-[[hydroxymethylglutaryl-CoA reductase (NADPH)] kinase]; phopshotransferase; not balanced as written (CPDFORMERROR)
rxn19464 | AMP-activated kinase | ATP + Dep-HMG-CoA-reductase-NADPH-kinases <=> ADP + HMG-CoA-reductase-NADPH-kinases | EC 2.7.11.3; MetaCyc DEPHOSPHO-REDUCTASE-KINASE-KINASE-RXN; also called AMP-activated protein kinase kinase; ATP:dephospho-{[hydroxymethylglutaryl-CoA reductase (NADPH)] kinase} phosphotransferase; STK30; dephospho-[reductase kinase] kinase; not balanced as written (CPDFORMERROR)
rxn06399 | ATP:[3-methyl-2-oxobutanoate dehydrogenase (lipoamide)] phosphotransferase | ATP + [3-Methyl-2-oxobutanoate dehydrogenase (lipoamide)] <=> ADP + H+ + [3-Methyl-2-oxobutanoate dehydrogenase (lipoamide)] phosphate | EC 2.7.11.4; KEGG R03516; also called ATP:[3-methyl-2-oxobutanoate dehydrogenase (lipoamide)]
rxn17692 | branched-chain alpha-ketoacid dehydrogenase kinase | ATP + Branched-chain-2-keto-acid-deHase <=> ADP + Branched-chain-2-keto-acid-deH-P | EC 2.7.11.4; MetaCyc 2.7.11.4-RXN; also called ATP:[3-methyl-2-oxobutanoate dehydrogenase (acetyl-transferring)] phosphotransferase; BCK; BCKD kinase; BCODH kinase; not balanced as written (CPDFORMERROR)
rxn06680 | ATP:[isocitrate dehydrogenase (NADP+)] phosphotransferase | ATP + [Isocitrate dehydrogenase (NADP+)] <=> ADP + H+ + [Isocitrate dehydrogenase (NADP+)] phosphate | EC 2.7.11.5; KEGG R04401
rxn20545 | IDH-K/P | ATP + isocitrate-dehydrogenase <=> ADP + Iso-Cit | EC 2.7.11.5; MetaCyc PHOSICITDEHASE-RXN; also called ATP:[isocitrate dehydrogenase (NADP+)] phosphotransferase; ICDH kinase/phosphatase; IDH kinase; IDH kinase/phosphatase; not balanced as written (CPDFORMERROR)
rxn06635 | ATP:[L-tyrosine,tetrahydropteridine:oxygen oxidoreductase (3-hydroxylating)] O-phosphotransferase | ATP + [Tyrosine-3-monoxygenase] <=> ADP + Phospho-[tyrosine-3-monoxygenase] | EC 2.7.11.6; KEGG R04275; also called (3-hydroxylating)] O-phosphotransferase; ATP:[L-tyrosine,tetrahydropteridine:oxygen oxidoreductase; not balanced as written (CPDFORMERROR)
rxn17693 | STK4 | ATP + Tyrosine-3-monooxygenases <=> ADP + Phosphorylated-tyrosine-3-monooxygenases | EC 2.7.11.6; MetaCyc 2.7.11.6-RXN; also called ATP:[tyrosine-3-monoxygenase] phosphotransferase; [tyrosine 3-monooxygenase] kinase; pheochromocytoma tyrosine hydroxylase-associated kinase; tyrosine 3-monooxygenase kinase (phosphorylating); not balanced as written (CPDFORMERROR)
rxn06560 | ATP:myosin-heavy-chain O-phosphotransferase | ATP + Myosin heavy chain <=> ADP + H+ + Myosin heavy-chain phosphate | EC 2.7.11.7; KEGG R04023
rxn17694 | ATP:myosin-heavy-chain O-phosphotransferase | ATP + Myosin-heavy-chains <=> ADP + Myosin-heavy-chain-phosphates | EC 2.7.11.7; MetaCyc 2.7.11.7-RXN; also called ATP:[myosin heavy-chain] O-phosphotransferase; MHCK; MIHC kinase; STK6; not balanced as written (CPDFORMERROR)
rxn27528 | [Myosin heavy-chain] kinase | ATP + Myosin-heavy-chains <=> ADP + Myosin heavy-chain phosphate + Myosin-heavy-chain-phosphates | EC 2.7.11.7; not balanced as written (CPDFORMERROR)
rxn17695 | FASTK | ATP + Fas-activated-ser-thre-protein <=> ADP + Fas-activated-ser-thre-protein-P | EC 2.7.11.8; MetaCyc 2.7.11.8-RXN; also called ATP:[Fas-activated serine/threonine protein] phosphotransferase; FAST; Fas-activated serine/threonine kinase; STK10; not balanced as written (CPDFORMERROR)
rxn37945 | 2.7.11.8-RXN.e | ATP + Fas-activated-ser-thre-protein <=> ADP + Fas-activated-ser-thre-protein-P | EC 2.7.11.8; MetaCyc 2.7.11.8-RXN; also called ATP:[Fas-activated serine/threonine protein] phosphotransferase; FAST; FASTK; Fas-activated serine/threonine kinase; not balanced as written (CPDFORMERROR); obsolete duplicate of rxn17695
rxn17696 | GPBP kinase | ATP + Goodpasture-antigen-binding-protein <=> ADP + Goodpasture-antigen-binding-protein-P | EC 2.7.11.9; MetaCyc 2.7.11.9-RXN; also called ATP:[Goodpasture antigen-binding protein] phosphotransferase; GPBPK; Goodpasture antigen-binding protein kinase; Goodpasture-antigen-binding protein kinase; not balanced as written (CPDFORMERROR)
rxn37946 | 2.7.11.9-RXN.e | ATP + Goodpasture-antigen-binding-protein <=> ADP + Goodpasture-antigen-binding-protein-P | EC 2.7.11.9; MetaCyc 2.7.11.9-RXN; also called ATP:[Goodpasture antigen-binding protein] phosphotransferase; GPBP kinase; GPBPK; Goodpasture antigen-binding protein kinase; not balanced as written (CPDFORMERROR); obsolete duplicate of rxn17696
rxn17681 | inhibitor of NF-kappaB kinase | ATP + IkB-proteins <=> ADP + Phosphorylated-IkB-proteins | EC 2.7.11.10; MetaCyc 2.7.11.10-RXN; also called ATP:[IkappaB protein] phosphotransferase; CHUK; IKBKA; IKBKB; not balanced as written (CPDFORMERROR)
rxn37941 | 2.7.11.10-RXN.e | ATP + IkB-proteins <=> ADP + Phosphorylated-IkB-proteins | EC 2.7.11.10; MetaCyc 2.7.11.10-RXN; also called ATP:[IkappaB protein] phosphotransferase; CHUK; IKBKA; IKBKB; not balanced as written (CPDFORMERROR); obsolete duplicate of rxn17681
rxn41661 | unnamed reaction | ATP + IkB-proteins <=> ADP | EC 2.7.11.10; MetaCyc 2.7.11.10-RXN; not balanced as written (CPDFORMERROR)
rxn43432 | unnamed reaction | ATP + Protein-L-serines <=> ADP + H+ + Protein-Phosphoserines | EC 2.7.11.11, 2.7.12.1; MetaCyc 2.7.12.1-RXN
rxn06274 | ATP:rhodopsin phosphotransferase | ATP + Rhodopsin <=> ADP + Phosphorhodopsin | EC 2.7.11.14; KEGG R02903; not balanced as written (CPDFORMERROR)
rxn17683 | cone opsin kinase | ATP + Rhodopsins <=> ADP + PHOSPHORHODOPSIN | EC 2.7.11.14; MetaCyc 2.7.11.14-RXN; also called ATP:rhodopsin phosphotransferase; G-protein-coupled receptor kinase 1; GPCR kinase 1; GRK1; not balanced as written (CPDFORMERROR)
rxn06357 | ATP:beta-adrenergic-receptor phosphotransferase | ATP + beta-Adrenergic receptor <=> ADP + H+ + Phospho-beta-adrenergic receptor | EC 2.7.11.15; KEGG R03274; Rhea 19429, 19430, 19431, 19432
rxn17684 | STK15 | ATP + Beta-adrenergic-receptors <=> ADP + Beta-adrenergic-receptors-P | EC 2.7.11.15; MetaCyc 2.7.11.15-RXN; also called ADRBK1; ATP:[beta-adrenergic receptor] phosphotransferase; ATP:beta-adrenergic-receptor phosphotransferase; BARK1; not balanced as written (CPDFORMERROR)
rxn17685 | G-protein-coupled receptor kinase | ATP + G-protein-coupled-receptors <=> ADP + Phos-G-protein-coupled-receptors | EC 2.7.11.16; MetaCyc 2.7.11.16-RXN; also called ATP:[G-protein-coupled receptor] phosphotransferase; G protein-coupled receptor kinase; GPCR kinase; GPCRK; not balanced as written (CPDFORMERROR)
rxn41638 | unnamed reaction | ATP + G-protein-coupled-receptors <=> ADP | EC 2.7.11.16; MetaCyc 2.7.11.16-RXN; not balanced as written (CPDFORMERROR)
rxn06269 | ATP:Caldesmon phosphotransferase (Ca2+/calmodulin-dependent) | ATP + Caldesmon <=> ADP + Caldesmon phosphate | EC 2.7.11.17; KEGG R02884; not balanced as written (CPDFORMERROR)
rxn06325 | ATP:myosin-light-chain O-phosphotransferase | ATP + Myosin light chain <=> ADP + H+ + Myosin light chain phosphate | EC 2.7.11.18; KEGG R03150; MetaCyc 2.7.11.18-RXN; also called ATP:[myosin light chain] O-phosphotransferase; MLCK; MLCKase; STK18; not balanced as written (MI:C:3/H:5/N:1/O:1/R:1|CI:2)
rxn05769 | ATP:phosphorylase-b phosphotransferase | 2 ATP + Phosphorylase b <=> 2 ADP + Phosphorylase a | EC 2.7.11.19; not balanced as written (CPDFORMERROR)
rxn14392 | ATP:phosphorylase-b phosphotransferase | 4 ATP + 2 Phosphorylase b <=> 4 ADP + Phosphorylase a | EC 2.7.11.19; KEGG R00076; also called ATP:[glycogen phosphorylase] phosphotransferase; not balanced as written (CPDFORMERROR)
rxn17686 | phosphorylase b kinase | 2 ATP + Phosphorylase-b <=> 2 ADP + Phosphorylase-a | EC 2.7.11.19; MetaCyc 2.7.11.19-RXN; also called ATP:phosphorylase-b phosphotransferase; PHK; STK17; dephosphophosphorylase kinase; not balanced as written (CPDFORMERROR)
rxn17688 | Ca/CaM-kinase III | ATP + Elongation-factor-2 <=> ADP + Elongation-factor-2-P | EC 2.7.11.20; MetaCyc 2.7.11.20-RXN; also called ATP:[elongation factor 2] phosphotransferase; CaM kinase III; EF2K; STK19; not balanced as written (CPDFORMERROR)
rxn06662 | ATP:[DNA-directed RNA polymerase] phosphotransferase | ATP + [RNA polymerase] <=> ADP + Phospho-[DNA-directed RNA polymerase] | EC 2.7.11.23; KEGG R04358; Rhea 10216, 10217, 10218, 10219; not balanced as written (CPDFORMERROR)
rxn20791 | [RNA-polymerase]-subunit kinase | ATP + DNA-directed-RNA-polymerases <=> ADP + Phospho-DNA-directed-RNA-polymerases | EC 2.7.11.23; MetaCyc RNA-POLYMERASE-SUBUNIT-KINASE-RXN; also called ATP:[DNA-directed RNA polymerase] phosphotransferase; CTD kinase; STK9; not balanced as written (CPDFORMERROR)
rxn42932 | unnamed reaction | ATP + DNA-directed-RNA-polymerases <=> ADP | EC 2.7.11.23; MetaCyc RNA-POLYMERASE-SUBUNIT-KINASE-RXN; not balanced as written (CPDFORMERROR)
rxn44102 | unnamed reaction | ATP + Protein-L-Ser-or-L-Thr-L-Pro <=> ADP + H+ + Protein-L-Ser-or-L-Thr-P-L-Pro | EC 2.7.11.24; MetaCyc 2.7.11.24-RXN
rxn17689 | MLTKb | ATP + mitogen-activated-protein-kinase-kinase <=> ADP + mitogen-act-protein-kinase-kinase-P | EC 2.7.11.25; MetaCyc 2.7.11.25-RXN; also called ATP:protein phosphotransferase (MAPKKKK-activated); MAP kinase kinase kinase; MAP3K; MAPKKK; not balanced as written (CPDFORMERROR)
rxn37943 | 2.7.11.25-RXN.e | ATP + mitogen-activated-protein-kinase-kinase <=> ADP + mitogen-act-protein-kinase-kinase-P | EC 2.7.11.25; MetaCyc 2.7.11.25-RXN; also called ATP:protein phosphotransferase (MAPKKKK-activated); MAP kinase kinase kinase; MAP3K; MAPKKK; not balanced as written (CPDFORMERROR); obsolete duplicate of rxn17689
rxn41858 | unnamed reaction | ATP + MAPKK-L-serine-or-L-threonine <=> ADP + H+ + MAPKK-Ser-or-Thr-phosphate | EC 2.7.11.25; MetaCyc 2.7.11.25-RXN
rxn06470 | ATP:tau-protein O-phosphotransferase | ATP + tau-Protein <=> ADP + O-Phospho-tau-protein | EC 2.7.11.26; KEGG R03744; not balanced as written (CPDFORMERROR)
rxn27273 | protein tau kinase | ATP + Tau-proteins <=> ADP + O-phospho-tau-proteins | EC 2.7.11.26; MetaCyc TAU-PROTEIN-KINASE-RXN; also called ATP:[tau-protein] O-phosphotransferase; ATP:tau-protein O-hosphotransferase; CDK5/p23; GSK; not balanced as written (CPDFORMERROR)
rxn06355 | ATP:[acetyl-CoA carboxylase] phosphotransferase | ATP + [Acetyl-CoA carboxylase] <=> ADP + H+ + [Acetyl-CoA carboxylase] phosphate | EC 2.7.11.27; KEGG R03272; MetaCyc 2.7.11.27-RXN; also called ACK2; ACK3; AMPK; I-peptide kinase
rxn06290 | ATP:tropomyosin O-phosphotransferase | ATP + Tropomyosin <=> ADP + H+ + O-Phosphotropomyosin | EC 2.7.11.28; KEGG R02980
rxn27393 | ATP:tropomyosin O-phosphotransferase | ATP + Tropomyocins <=> ADP + Phosphotropomyocins | EC 2.7.11.28; MetaCyc TROPOMYOSIN-KINASE-RXN; also called STK; tropomyosin kinase; tropomyosin kinase (phosphorylating); not balanced as written (CPDFORMERROR)
rxn06681 | ATP:2,3,2',3'-tetrakis(3-hydroxytetradecanoyl)-D-glucosaminyl-beta-D-1,6-glucosaminyl-beta-phosphate 4-O'-phosphotransferase | ATP + Low-density lipoprotein L-serine <=> ADP + H+ + Low-density lipoprotein O-phospho-L-serine | EC 2.7.11.29; KEGG R04403; also called ATP:2,3,2',3'-tetrakis(3-hydroxytetradecanoyl)-D-glucosaminyl-beta-; D-1,6-glucosaminyl-beta-phosphate 4-O'-phosphotransferase
rxn17690 | STK7 | ATP + LDL-receptor-L-serine <=> ADP + H+ + LDL-receptor-O-phospho-L-serine | EC 2.7.11.29; MetaCyc 2.7.11.29-RXN; also called ATP:[low-density-lipoprotein receptor]-L-serine O-phosphotransferase; ATP:low-density-lipoprotein-L-serine O-phosphotransferase; LDL receptor kinase; [low-density-lipoprotein] kinase
rxn17691 | receptor serine/threonine protein kinase | ATP + Receptor-proteins <=> ADP + Phosphorylated-receptor-proteins | EC 2.7.11.30; MetaCyc 2.7.11.30-RXN; also called ATP:[receptor-protein] phosphotransferase; STK13; TGF-beta kinase; activin receptor kinase; not balanced as written (CPDFORMERROR)
rxn37944 | 2.7.11.30-RXN.e | ATP + Receptor-proteins <=> ADP + Phosphorylated-receptor-proteins | EC 2.7.11.30; MetaCyc 2.7.11.30-RXN; also called ATP:[receptor-protein] phosphotransferase; STK13; TGF-beta kinase; activin receptor kinase; not balanced as written (CPDFORMERROR); obsolete duplicate of rxn17691
rxn44682 | unnamed reaction | ATP + Receptor-protein-Ser-or-Thr <=> ADP + H+ + Receptor-Protein-Ser-or-Thr-phosphate | EC 2.7.11.30; MetaCyc 2.7.11.30-RXN
rxn06725 | ATP:[hydroxymethylglutaryl-CoA reductase (NADPH)] phosphotransferase | ATP + [Hydroxymethylglutaryl-CoA reductase (NADPH)] <=> ADP + H+ + [Hydroxymethylglutaryl-CoA reductase (NADPH)] phosphate | EC 2.7.11.31; KEGG R04555
rxn17661 | HMG-CoA reductase kinase | ATP + 3-H-3-M-GLUTARYL-COA-REDUCTASES <=> ADP + 3-H-3-M-GLUTARYL-COA-REDUCTASES-P | EC 2.7.11.31; MetaCyc 2.7.1.109-RXN; also called 3-hydroxy-3-methylglutaryl coenzyme A reductase kinase; 3-hydroxy-3-methylglutaryl-CoA reductase kinase; AMP-activated protein kinase; AMPK; not balanced as written (CPDFORMERROR)
rxn41780 | unnamed reaction | ADP + Proteins-L-Threonines <=> AMP + H+ + Protein-Phosphothreonines | EC 2.7.11.32; MetaCyc RXN-13757
rxn47565 | unnamed reaction | ADP + Alcohol <=> AMP + Phosphate monoester | EC 2.7.11.33; MetaCyc RXN-13758